Relations of Homo sapiens SLC51B in Comparative Toxicogenomics Database, through Pathway Commons
Gene-to-gene relations here were derived automatically, often by joining two papers through a shared chemical. They need not mean that one gene acts on the other.

SLC51B catalyses a step that precedes the step catalysed by CYP3A4 [PMID 32294204, 36473578].
SLC51B changes the state of CASP3 [PMID 15767249, 16322111, 32294204]; HUWE1 [PMID 21507240, 32294204]; MCL1 [PMID 21507240, 32294204]; NR1H4 [PMID 19445040, 32294204]; PTK2 [PMID 12873810, 15767249, 16322111, 19837105, 20020783, 23300732 and 2 more]; SLCO1B1 [PMID 31254566, 32294204].
SLC51B has its expression controlled by NR1H4 [PMID 16423920, 24703425]; PPARA [PMID 19710929].
SLC51B is affected by (-)-epigallocatechin 3-gallate [PMID 22178739]; (R)-pantothenic acid [PMID 19397697]; 1-naphthyl isothiocyanate [PMID 27344345]; 17alpha-ethynylestradiol [PMID 27344345]; 17beta-estradiol [PMID 20106945]; 2,2',4,4',5,5'-hexachlorobiphenyl [PMID 20638727]; 2,3,7,8-tetrachlorodibenzodioxine [PMID 20106945, 21632981, 29452137]; 3,3',5-triiodo-L-thyronine [PMID 21815645]; Arsenic [PMID 36861143]; CGP 52608 [PMID 28238834]; GW 4064 [PMID 22178739, 23178280, 26655953, 27609522]; N(alpha)-methyl-L-tryptophan [PMID 31054353]; N,N-diethyl-m-toluamide [PMID 27091632]; Resveratrol [PMID 23557933]; Rosiglitazone [PMID 25572481]; aflatoxin B1 [PMID 21632981, 21641981]; atazanavir sulfate [PMID 32152650]; benzo[a]pyrene [PMID 21632981, 27901495, 32234424]; benzo[a]pyrene diol epoxide I [PMID 26238291]; bisphenol A [PMID 25181051, 30903817]; bosentan [PMID 29761207]; budesonide [PMID 19562681]; caffeine [PMID 35688186]; calcitriol [PMID 19562681]; chenodeoxycholic acid [PMID 16423920, 19562681, 22178739, 24703425, 25055961, 27174168 and 2 more].
SLC51B is affected by chlorpromazine [PMID 27344345]; cholic acid [PMID 22961653, 25055961, 25582706]; cisplatin [PMID 27392435]; cyclosporin A [PMID 20106945, 21632981, 25562108, 27344345, 27989131, 32152650 and 2 more]; deoxycholic acid [PMID 21914718, 22268002, 25055961, 25582706, 32152650]; dexamethasone [PMID 19562681, 34464682]; dioxygen [PMID 24703425]; ethyl methanesulfonate [PMID 23649840]; fidaxomicin [PMID 32294204]; fipronil [PMID 27091632]; glycochenodeoxycholic acid [PMID 32152650]; glycocholic acid [PMID 32152650]; glycodeoxycholic acid [PMID 32152650]; hydrogen peroxide [PMID 20044591]; lead(0) [PMID 31636367]; leflunomide [PMID 28988120]; lithocholic acid [PMID 17256725, 19562681, 23034213, 25055961]; methyl methanesulfonate [PMID 23649840]; methyltestosterone [PMID 27344345]; nefazodone [PMID 32152650]; obeticholic acid [PMID 26655953, 27255380, 27939613]; perfluorooctane-1-sulfonic acid [PMID 32253466]; perfluorooctanoic acid [PMID 32253466]; phenobarbital [PMID 19084549, 35881160]; pirinixic acid [PMID 19710929].
SLC51B is affected by quercetin [PMID 21632981]; resorcinol [PMID 22623647]; rifampicin [PMID 27199754]; silicon dioxide [PMID 25895662]; sodium arsenite [PMID 29301061, 37682722]; triclosan [PMID 29596926, 30510588, 34681664]; tris(2-butoxyethyl) phosphate [PMID 29024780]; ursodeoxycholic acid [PMID 25055961, 25582706]; valproic acid [PMID 29154799].
SLC51B is in a complex with RORA; SLC51A.